Organism: Escherichia coli K-12 MG1655
Source: RegulonDB 14.5
Location: 3407375-3409951, forward strand
Promoter sequences: the transcription start is the capital letter

Genes in order:
1. yhdT (b3257): DUF997 domain-containing protein YhdT
2. panF (b3258): pantothenate:Na+ symporter
3. prmA (b3259): ribosomal protein L11 methyltransferase

Transcription units:
- yhdT, panF, prmA, from promoter yhdTp (sigma70), start -24 from yhdT, sequence gattttccggccttttttattactggggatcgacaacccccataaggtacaatccccgctTtcttcacccatcagggacaa; ends at a mapped terminator. Strong evidence, PMID 8226664.

Operon: yhdT-panF-prmA
